Organism: Homo sapiens

Ligands in cell-cell communication lists:
1. PROC (Vitamin K-dependent protein C): listed by CellChatDB v2; [this receptor] signalling; secreted signaling; PMID 29217770

Receptor: PROCR+F2R